Signed pathway graph from BioCarta. Organism: Homo sapiens.

- guanosine 5`-triphosphate activates or gives rise to (+) nucleoside diphosphate; HRAS
- NGF/NGF R is a complex of NGFR, NGFB
- NGF/NGF R/SHC/GRB2/SOS-1 is a complex of SHC/GRB2/SOS-1, NGF/NGF R
- NGF/NGF R/SHC/GRB2/SOS-1 activates or gives rise to (+) HRAS
- HRAS activates or gives rise to (+) RAF1; nucleoside diphosphate
- RAF1 activates or gives rise to (+) MAP2K1
- MAP2K2 activates or gives rise to (+) MAPK3; MAP2K2; MAP2K1
- MAP2K1 activates or gives rise to (+) MAPK3; MAP2K2
- MAPK1 activates or gives rise to (+) EGR1; MAPK1; MAPK3
- MAPK3 activates or gives rise to (+) MAPK1; EGR1
- EGR1 activates transcription of (+) CDK5R1
- CDK5R1 activates or gives rise to (+) CDK5R1
- p35/CDK5 is a complex of CDK5, CDK5R1
- p35/CDK5 activates or gives rise to (+) MAP2K1

Genes (12): CDK5, CDK5R1, EGR1, GRB2, HRAS, MAP2K1, MAP2K2, MAPK1, MAPK3, NGF, NGFR, RAF1

Pathway: phosphorylation of mek1 by cdk5/p35 down regulates the map kinase pathway